Pathway: IMP biosynthesis via de novo pathway
Organism: Polaromonas sp. (strain JS666 / ATCC BAA-500)

Class: Purine metabolism

Sub-pathway: 5-amino-1-(5-phospho-D-ribosyl)imidazole-4-carboxamide from 5-amino-1-(5-phospho-D-ribosyl)imidazole-4-carboxylate
Step 1 of 2: Phosphoribosylaminoimidazole-succinocarboxamide synthase, gene purC (Bpro_4629), UniProt Q122N0, EC 6.3.2.6
  5-amino-1-(5-phospho-D-ribosyl)imidazole-4-carboxylate + L-aspartate + ATP = (2S)-2-[5-amino-1-(5-phospho-beta-D-ribosyl)imidazole-4-carboxamido]succinate + ADP + phosphate + 2 H(+) [RHEA:22628]
  Evidence for the pathway: by sequence model

Sub-pathway: N(2)-formyl-N(1)-(5-phospho-D-ribosyl)glycinamide from N(1)-(5-phospho-D-ribosyl)glycinamide (formate route)
Step 1 of 1: Formate-dependent phosphoribosylglycinamide formyltransferase, gene purT (Bpro_0635), UniProt Q12FU8, EC 6.3.1.21
  N(1)-(5-phospho-beta-D-ribosyl)glycinamide + formate + ATP => N(2)-formyl-N(1)-(5-phospho-beta-D-ribosyl)glycinamide + ADP + phosphate + H(+) [RHEA:24829]
  Evidence for the pathway: by sequence model

Sub-pathway: 5-amino-1-(5-phospho-D-ribosyl)imidazole from N(2)-formyl-N(1)-(5-phospho-D-ribosyl)glycinamide
Step 2 of 2: Phosphoribosylformylglycinamidine cyclo-ligase, gene purM (Bpro_3566), UniProt Q126R8, EC 6.3.3.1
  2-formamido-N(1)-(5-O-phospho-beta-D-ribosyl)acetamidine + ATP = 5-amino-1-(5-phospho-beta-D-ribosyl)imidazole + ADP + phosphate + H(+) [RHEA:23032]
  Location: Cytoplasm
  Evidence for the pathway: by sequence model
